Curated chemical-gene interactions, Comparative Toxicogenomics Database
Organism: Homo sapiens

The compound results in decreased activity of protein:
- ACE (PMID 26851370)

Interactions in context:
- ACE2 gene SNP results in decreased susceptibility to the compound (PMID 17473847)
- the compound inhibits the reaction [AGT protein results in increased expression of ACTA2 protein] (PMID 31181250)
- [goralatide co-treated with the compound] inhibits the reaction [AGT protein results in increased expression of ACTA2 protein] (PMID 31181250)
- the compound inhibits the reaction [Cadmium Chloride results in increased expression of AGT protein] (PMID 35844137)
- [goralatide co-treated with the compound] inhibits the reaction [AGT protein results in decreased expression of GLI3 protein] (PMID 31181250)
- [goralatide co-treated with the compound] inhibits the reaction [AGT protein results in decreased expression of PTCH1 protein] (PMID 31181250)
- [goralatide co-treated with the compound] inhibits the reaction [AGT protein results in increased expression of GLI1 protein] (PMID 31181250)
- [goralatide co-treated with the compound] inhibits the reaction [AGT protein results in increased expression of GLI2 protein] (PMID 31181250)
- [goralatide co-treated with the compound] inhibits the reaction [AGT protein results in increased expression of SHH protein] (PMID 31181250)
- [goralatide co-treated with the compound] inhibits the reaction [AGT protein results in increased expression of SMO protein] (PMID 31181250)
- the compound inhibits the reaction [Glucose results in increased expression of AKT1 mRNA] (PMID 38115276)
- the compound inhibits the reaction [Glucose results in increased expression of CASP3 mRNA] (PMID 38115276)
- the compound inhibits the reaction [Glucose results in increased expression of CXCL3 mRNA] (PMID 38115276)
- the compound inhibits the reaction [Glucose results in increased expression of IL6 mRNA] (PMID 38115276)
- the compound inhibits the reaction [Cadmium Chloride results in increased phosphorylation of MLKL protein] (PMID 35844137)
- the compound inhibits the reaction [Glucose results in increased expression of PTGS2 mRNA] (PMID 38115276)
- the compound inhibits the reaction [Glucose results in increased phosphorylation of and results in increased localization of RELA protein] (PMID 38115276)
- the compound inhibits the reaction [Cadmium Chloride results in increased expression of RIPK3 protein] (PMID 35844137)
- the compound inhibits the reaction [Glucose results in increased expression of TNF mRNA] (PMID 38115276)
- the compound inhibits the reaction [Glucose results in increased expression of VCAM1 mRNA] (PMID 38115276)

Effects on cell and tissue processes:
- the compound inhibits the reaction [[AGT protein results in increased myofibroblast differentiation] which results in increased expression of ACTA2 protein], in Lung, Fibroblasts, Cell Line (PMID 31181250)
- [goralatide co-treated with the compound] inhibits the reaction [[AGT protein results in increased myofibroblast differentiation] which results in decreased expression of GLI3 protein], in Lung, Fibroblasts, Cell Line (PMID 31181250)
- [goralatide co-treated with the compound] inhibits the reaction [[AGT protein results in increased myofibroblast differentiation] which results in decreased expression of PTCH1 protein], in Lung, Fibroblasts, Cell Line (PMID 31181250)
- [goralatide co-treated with the compound] inhibits the reaction [[AGT protein results in increased myofibroblast differentiation] which results in increased expression of ACTA2 protein], in Lung, Fibroblasts, Cell Line (PMID 31181250)
- [goralatide co-treated with the compound] inhibits the reaction [[AGT protein results in increased myofibroblast differentiation] which results in increased expression of GLI1 protein], in Lung, Fibroblasts, Cell Line (PMID 31181250)
- [goralatide co-treated with the compound] inhibits the reaction [[AGT protein results in increased myofibroblast differentiation] which results in increased expression of GLI2 protein], in Lung, Fibroblasts, Cell Line (PMID 31181250)
- [goralatide co-treated with the compound] inhibits the reaction [[AGT protein results in increased myofibroblast differentiation] which results in increased expression of SHH protein], in Lung, Fibroblasts, Cell Line (PMID 31181250)
- [goralatide co-treated with the compound] inhibits the reaction [[AGT protein results in increased myofibroblast differentiation] which results in increased expression of SMO protein], in Lung, Fibroblasts, Cell Line (PMID 31181250)
- the compound inhibits the reaction [Cadmium Chloride results in increased positive regulation of necroptotic process], in Lung, Epithelial Cells, Cell Line (PMID 35844137)
- the compound inhibits the reaction [Cadmium Chloride results in increased reactive oxygen species biosynthetic process], in Lung, Epithelial Cells, Cell Line (PMID 35844137)

Compound: Captopril (MeSH D002216)
